PPP1CB: innate immunity interactions
Curated in InnateDB. Organism: Homo sapiens.

- EED interacts with PPP1CB (physical association). anti bait coimmunoprecipitation, epithelial cell, prostate gland, PMID 24457600; affinity chromatography technology, PMID 24457600
- ELAVL1 interacts with PPP1CB (physical association; PPP1CB rna). coimmunoprecipitation, epithelial cell, cervical cancer cell line, PMID 15257295